Organism: Arabidopsis thaliana
Source: AraCyc 15.0

Reactions in order:
1. L-glutamine + chorismate => 4-amino-4-deoxychorismate + L-glutamate (EC 2.6.1.85)
   enzyme: aminodeoxychorismate synthase, encoded by ADCS (AT2G28880.1); evidence: experimental, PMID 20851095, 14745019
2. 4-amino-4-deoxychorismate => H+ + 4-aminobenzoate + pyruvate (EC 4.1.3.38)
   enzyme: aminodeoxychorismate lyase, encoded by ADCL (AT5G57850.1); located in chloroplast; evidence: experimental, PMID 15500462, 14745019, 20851095
   enzyme: aminodeoxychorismate lyase, encoded by AT3G54970.1; evidence: computational
3. GTP + H2O => H+ + formate + 7,8-dihydroneopterin 3'-triphosphate (EC 3.5.4.16)
   enzyme: GTP cyclohydrolase I, encoded by AT3G07270.1; evidence: experimental, PMID 12221287. Note: The GTP cyclohydrolase I (GCHI) from Arabidopsis thaliana was identified by using the protein sequence of the E. coli and mammalian GCHI. The functionality of the enzyme was proven by complementing a yeast fol2 mutant and by demonstrating the enzyme activity in extracts of comlemented yeast. The GCHI cDNA was shown to encode a unique bimodular enzyme. The GCHI is a dimer with subunits of about 50 kDa and consists of two GCHI-like domains in tandem. Both domains are necessary to present the functional protein. The transit sequence in GCHI indicates a cytosolic location of the enzyme [PMID 12221287].
4. 7,8-dihydroneopterin 3'-triphosphate + H2O => H+ + 7,8-dihydroneopterin 3'-phosphate + diphosphate (EC 3.6.1.67)
   enzyme: dihydroneopterin triphosphate pyrophosphohydrolase, encoded by AT1G68760.1; Km 7,8-dihydroneopterin 3'-triphosphate 147 µM; evidence: experimental, PMID 15611104. Note: The kcat / Km for NUDX1 with DHNTP is 4.1 s^-1 M^-1 [PMID 15611104].  This is a Mg2+ dependent reaction [PMID 15611104].
5. 7,8-dihydroneopterin 3'-phosphate + H2O => 7,8-dihydroneopterin + phosphate (EC 3.6.1)
   no enzyme is linked to this step in the database
6. 7,8-dihydroneopterin => glycolaldehyde + 6-(hydroxymethyl)-7,8-dihydropterin (EC 4.1.2.25)
   enzyme: dihydroneopterin aldolase, encoded by AT5G62980.1, AT3G11750.1, AT3G21730.1; evidence: computational
   enzyme: 7,8-dihydroneopterin aldolase, encoded by AT3G11750.1; evidence: experimental, PMID 15165863, 15107504. Note: The rate of this reaction was measured using a truncated form of the FOLB1 enzyme lacking the first 20 amino acids. At 30 deg C, the reaction proceeded at a rate of 0.32 μmol min^-1 mg -1 protein [PMID 15107504].
7. 6-(hydroxymethyl)-7,8-dihydropterin + ATP => H+ + (7,8-dihydropterin-6-yl)methyl diphosphate + AMP (EC 2.7.6.3)
   enzyme: 2-amino-4-hydroxy-6-hydroxymethyldihydropteridine diphosphokinase, encoded by AT4G30000.2; evidence: computational
   enzyme: hydroxymethyldihydropterin pyrophosphokinase/ dihydropteroate synthase, encoded by HPPK/DHPS2 (AT1G69190.1); inhibited by sulfanilamide; Km 6-(hydroxymethyl)-7,8-dihydropterin 5 µM, ATP 30 µM; located in cytosol; evidence: experimental, PMID 17289662

Genes (10): emb1997, ADCL, AT3G54970, AT3G07270, NUDX1, FOLB2, FOLB1, FOLB3, AT4G30000, AT1G69190

This is the pathway superpathway of tetrahydrofolate biosynthesis

Identifier: PWY-6612
Synonyms: folic acid biosynthesis; folate biosynthesis; THF biosynthesis
Pathway class: Folate Biosynthesis
Sub-pathways: 4-aminobenzoate biosynthesis; 6-hydroxymethyl-dihydropterin diphosphate biosynthesis I
Linked pathways: tetrahydropteroyl mono-L-glutamate -> folate polyglutamylation
Evidence: experimental

Summary:
General Background

Tetrahydrofolate (vitamin B9) and its derivatives, commonly termed folates, are essential cofactors that facilitate the transfer of one-carbon units from donor molecules into important biosynthetic pathways leading to methionine, purine, and pyrimidine biosynthesis. Folates also mediate the interconversion of serine and glycine, play a role in histidine catabolism [PMID 11001804], and in plants are also involved in photorespiration, amino acid metabolism and chloroplastic protein biosynthesis [PMID 11960743] [PMID 12644692].

Folates are abundant in green leaves, and folic acid was initially isolated from a large amount (four tons) of spinach leaves. The name folate is derived from the Latin folium (leaf) [PMID 3067148].

Folates are modified by the addition of glutamate moieties conjugated one to another via a series of γ-glutamyl links to form an oligo-γ-glutamyl tail. The polyglutamylated forms are usually preferred by the enzymes that use folates since the turnover rate of those compounds is markedly increased [PMID 9190084]. In addition, in eukaryotic cells the glutamylated forms of folate facilitate the retention of the vitamin within the cell and its subcellular compartments [PMID 1916088].

The product of this pathway, tetrahydropteroyl mono-L-glutamate (tetrahydropteroylmonoglutamate, H4PteGlu1, THF), is merely the parent structure of this large family of coenzymes. Members of the family differ in the oxidation state of the pteridine ring, the character of the one-carbon substituent at the N5 and N10 positions (see folate transformations I), and the number of conjugated glutamate residues (see folate polyglutamylation).

About This Pathway

This pathway for the de novo biosynthesis of folates is found in bacteria, fungi, and plants.

Folates are tripartite molecules and are made up of a pterin, 4-aminobenzoate and L-glutamate moieties. The first two are synthesized from GTP and chorismate, respectively. The first committed step catalyzed by GTP cyclohydrolase I converts GTP into 7,8-dihydroneopterin 3'-triphosphate. The triphosphate motif is removed by a still unknown process, and the resulting 7,8-dihydroneopterin is converted to 6-(hydroxymethyl)-7,8-dihydropterin by dihydroneopterin aldolase (FolB). The consecutive action of the FolK, FolP, FolC, and FolA enzymes finally produces the final product, tetrahydropteroyl mono-L-glutamate [PMID 12039964].

In plants the pterin moiety is formed from GTP in the cytosol, which couples to pABA (synthesized in plastids) in mitochondria followed by subsequent glutamylation and reduction steps which may take place in cytosol, mitochondria and plastids [PMID 11960743, 11752472]. The recent discovery that folylpolyglutamate synthases are present in cytosol, mitochondria and plastids with each of them encoded by a different gene in Arabidopsis thaliana [PMID 11752472] points to the fact that at least parts of the pathway can be carried out independently in those compartments.

In addition to the de novo pathway, many organisms also possess a salvage pathway that is used to re-synthesize tetrahydrofolate from breakdown products of folates in the cell, such as 5 or 10-formyl-tetrahydrofolate.

About Folates In Animals

While plants and many microorganisms can synthesize folate coenzymes by the de novo synthesis pathway, vertebrates are absolutely dependent on nutritional sources, making folate a vitamin. Food folates exist mainly as N5-methyl-tetrahydrofolate (N5-methyl-H4PteGlun) and N10-formyl-tetrahydrofolate (N10-formyl-H4PteGlun) [PMID 405403].

Polyglutamyl folates are hydrolyzed to folylmonoglutamates by γ-glutamyl hydrolase, and metabolized within the enterocyte into 5-methyl-H4PteGlu1. This monoglutamyl folate coenzyme is the plasma form of the vitamin [PMID 13906633, 2736319], and is transported to peripheral tissues where it is demethylated by the vitamin B12-dependent folylpolyglutamate γ-glutamyl hydrolase to monoglutamyl tetrahydrofolate (H4PteGlu1).

Insufficient supply of the vitamin in vertebrates leads to anemia in adults, and has been shown to cause neural tube malformation in human embryos [PMID 11744531]. In addition, folate defficiency has been linked to a number of other birth defects, several types of cancer, dementia, affective disorders, Down's syndrom, and serious conditions affecting pregnancy outcome (for a review, see [PMID 11001804]).
